Left side:
- oleandomycin [oleandomycin(1+)]: CHEBI:57933; formula C35H62NO12, charge 1; SMILES CO[C@H]1C[C@H](O[C@H]2[C@H](C)[C@@H](O[C@@H]3O[C@H](C)C[C@H]([NH+](C)C)[C@H]3O)[C@@H](C)C[C@@]3(CO3)C(=O)[C@H](C)[C@@H](O)[C@@H](C)[C@@H](C)OC(=O)[C@@H]2C)O[C@@H](C)[C@@H]1O
- GTP [GTP(4−)]: CHEBI:37565; formula C10H12N5O14P3, charge -4; SMILES Nc1nc2c(ncn2[C@@H]2O[C@H](COP(=O)([O-])OP(=O)([O-])OP(=O)([O-])[O-])[C@@H](O)[C@H]2O)c(=O)[nH]1
Right side:
- oleandomycin 2'-O-phosphate [oleandomycin 2'-O-phosphate(1−)]: CHEBI:57607; formula C35H61NO15P, charge -1; SMILES CO[C@H]1C[C@H](O[C@H]2[C@H](C)[C@@H](O[C@@H]3O[C@H](C)C[C@H]([NH+](C)C)[C@H]3OP(=O)([O-])[O-])[C@@H](C)C[C@@]3(CO3)C(=O)[C@H](C)[C@@H](O)[C@@H](C)[C@@H](C)OC(=O)[C@@H]2C)O[C@@H](C)[C@@H]1O
- GDP [GDP(3−)]: CHEBI:58189; formula C10H12N5O11P2, charge -3; SMILES Nc1nc2c(ncn2[C@@H]2O[C@H](COP(=O)([O-])OP(=O)([O-])[O-])[C@@H](O)[C@H]2O)c(=O)[nH]1
- H(+) [hydron]: CHEBI:15378; formula H, charge 1; SMILES [H+]
Reaction SMILES (left to right): CO[C@H]1C[C@H](O[C@H]2[C@H](C)[C@@H](O[C@@H]3O[C@H](C)C[C@H]([NH+](C)C)[C@H]3O)[C@@H](C)C[C@@]3(CO3)C(=O)[C@H](C)[C@@H](O)[C@@H](C)[C@@H](C)OC(=O)[C@@H]2C)O[C@@H](C)[C@@H]1O.NC1=NC2=C(N=CN2[C@@H]2O[C@H](COP(=O)([O-])OP(=O)([O-])OP(=O)([O-])[O-])[C@@H](O)[C@H]2O)C(=O)N1>>CO[C@H]1C[C@H](O[C@H]2[C@H](C)[C@@H](O[C@@H]3O[C@H](C)C[C@H]([NH+](C)C)[C@H]3OP(=O)([O-])[O-])[C@@H](C)C[C@@]3(CO3)C(=O)[C@H](C)[C@@H](O)[C@@H](C)[C@@H](C)OC(=O)[C@@H]2C)O[C@@H](C)[C@@H]1O.NC1=NC2=C(N=CN2[C@@H]2O[C@H](COP(=O)([O-])OP(=O)([O-])[O-])[C@@H](O)[C@H]2O)C(=O)N1.[H+]
Status: approved, chemically balanced.

Enzymes curated in Swiss-Prot (1 proteins, 1 organisms):
- Escherichia coli: mphA, Macrolide 2'-phosphotransferase I protein MphA (Q47396; experimental; PMID:28416110, PMID:2478074)

Literature: PMID:28416110

These participants make up RHEA:87423: oleandomycin + GTP = oleandomycin 2'-O-phosphate + GDP + H(+)
